Trim11 (MGI:MGI:2137355)
Organism: Mus musculus
Type: Gene Ontology causal activity model

Annotated activities:
- Trim11 has protein binding; input Pax6 [PMID 16098226]
- Trim11 has protein domain specific binding; input Pax6 [PMID 16098226]
- Trim11 has ubiquitin protein ligase activity [PMID 18574153]
Other statements:
- Trim11 (located in cytoplasm) [PMID 11331580]
- Trim11 (located in nucleus) [PMID 11331580]